Causal activity model. Organism: Saccharomyces cerevisiae S288C.

Other statements:
- CPX-1157 (located in nucleus) [curator inference: PMID 20139071]
- CPX-1165 (located in nucleus) [curator inference: PMID 20139071]
- CPX-1166 (located in nucleus) [curator inference: PMID 20139071]
- CPX-1167 (located in nucleus) [curator inference: PMID 20139071]
- CPX-1188 (located in nucleus) [mutant phenotype: PMID 17167417]
- CPX-1191 (located in nucleus) [curator inference: PMID 16675952]
- CPX-1384 (located in nucleus) [mutant phenotype: PMID 18990212]
- CPX-1501 (located in actin cytoskeleton) [physical interaction: PMID 11381095]
- CPX-1616 (part of clathrin coat) [physical interaction: PMID 9171338]
- CPX-1622 (located in endosome membrane) [direct assay: PMID 20305637]
- CPX-1628 (located in P-body) [direct assay: PMID 12730603]
- CPX-1646 (located in plasma membrane) [direct assay: PMID 8995254]
- CPX-1647 (part of spliceosomal complex) [direct assay: PMID 15565172]
- CPX-1652 (part of COPI vesicle coat) [mutant phenotype: PMID 8001155]
- CPX-1671 (located in cytoplasm) [direct assay: PMID 9463374]
- CPX-1681 (located in kinetochore) [direct assay: PMID 16990132]
- CPX-1693 (located in cytoplasm) [direct assay: PMID 16964260]
- CPX-1706 (located in endoplasmic reticulum membrane) [direct assay: PMID 15692566]
- CPX-1710 (located in nucleus) [curator inference: PMID 11118453]
- CPX-1711 (located in nucleus) [curator inference: PMID 22421151]
- CPX-1715 (located in cytoplasm) [direct assay: PMID 12631735]
- CPX-1715 (located in organelle envelope) [direct assay: PMID 12631735]
- CPX-1716 (located in cytoplasm) [direct assay: PMID 12631735]
- CPX-1716 (located in organelle envelope) [direct assay: PMID 12631735]
- CPX-1726 (located in nucleus) [curator inference: PMID 12876294]
- CPX-1731 (located in nucleus) [curator inference: PMID 11389843]
- CPX-1786 (located in endoplasmic reticulum) [direct assay: PMID 21550981]
- CPX-1792 (located in nucleus) [curator inference: PMID 22314234]
- CPX-1793 (located in nucleus) [curator inference: PMID 11979277]
- CPX-1808 (located in cytoplasm) [direct assay: PMID 9234705]
- CPX-1830 (located in nucleus) [curator inference: PMID 16278450]
- CPX-1837 (located in nucleus) [curator inference: PMID 17296727]
- CPX-1862 (located in nucleolus) [author statement supported by traceable reference: PMID 18448671]
- CPX-1884 (located in nucleus) [curator inference: PMID 11287668]
- CPX-1885 (located in nucleus) [curator inference: PMID 16357217]
- CPX-1890 (located in plasma membrane) [direct assay: PMID 17717527]
- CPX-1893 (located in nucleus) [curator inference: PMID 19482034]
- CPX-1896 (located in nucleus) [curator inference: PMID 11344258]
- CPX-2225 (located in actin cytoskeleton) [physical interaction: PMID 11381095]
- CPX-231 (located in cytoplasm) [direct assay: PMID 11331606]
- CPX-231 (located in nucleus) [direct assay: PMID 11331606]
- CPX-2321 (located in cytosol) [direct assay: PMID 22678362]
- CPX-242 (located in nucleolus) [physical interaction: PMID 31994962]
- CPX-2581 (located in cytosol) [author statement supported by traceable reference: PMID 34154323]
- CPX-2841 (located in Golgi membrane) [direct assay: PMID 18503006]
- CPX-2841 (located in endoplasmic reticulum membrane) [direct assay: PMID 18503006]
- CPX-2948 (located in endoplasmic reticulum) [direct assay: PMID 9388185]
- CPX-301 (located in cytosol) [direct assay: PMID 12686616]
- CPX-307 (located in endoplasmic reticulum) [direct assay: PMID 25313861]
- CPX-307 (located in mitochondrial outer membrane) [direct assay: PMID 25313861]
- CPX-3070 (located in endoplasmic reticulum) [direct assay: PMID 16873066]
- CPX-3074 (located in endoplasmic reticulum membrane) [direct assay: PMID 16179953]
- CPX-3087 (located in nucleus) [curator inference: PMID 39647428]
- CPX-3158 (located in endoplasmic reticulum membrane) [author statement supported by traceable reference: PMID 20182505]
- CPX-3180 (located in mitochondrion) [direct assay: PMID 17658549]
- CPX-3185 (located in nucleus) [direct assay: PMID 21984211]
- CPX-3196 (located in endoplasmic reticulum membrane) [direct assay: PMID 21945531]
- CPX-3196 (located in mitochondrial outer membrane) [direct assay: PMID 21945531]
- CPX-3242 (located in cytosol) [direct assay: PMID 21502136]
- CPX-3243 (located in cytoplasm) [direct assay: PMID 14506225]
- CPX-3243 (located in nucleus) [direct assay: PMID 14506225]
- CPX-3249 (located in nucleus) [curator inference: PMID 12150908]
- CPX-3254 (located in cytosol) [direct assay: PMID 24389104]
- CPX-3297 (located in nucleus) [curator inference: PMID 20075079]
- CPX-3298 (located in nucleus) [curator inference: PMID 10506558]
- CPX-417 (located in endoplasmic reticulum lumen) [direct assay: PMID 16373354]
- CPX-426 (located in actin cytoskeleton) [mutant phenotype: PMID 10594004]
- CPX-465 (located in ribosome) [mutant phenotype: PMID 24424461]
- CPX-5341 (located in nucleus) [curator inference: PMID 9528782]
- CPX-580 (located in nucleus) [curator inference: PMID 15226422]
- CPX-581 (located in nucleus) [curator inference: PMID 7592778]
- CPX-6643 (located in ribosome) [curator inference: PMID 28757607]
- CPX-695 (located in cytoplasm) [direct assay: PMID 9032232]
- CPX-728 (located in chromatin) [direct assay: PMID 17491017]
- CPX-734 (located in nucleus) [curator inference: PMID 17491017]
- CPX-772 (part of 90S preribosome) [direct assay: PMID 17515605]
- CPX-774 (located in nucleolus) [curator inference: PMID 27818142]
- CPX-779 (located in cytoplasm) [direct assay: PMID 11983171]
- CPX-779 (located in nucleus) [direct assay: PMID 11983171]
- CPX-8172 (part of proteasome complex) [direct assay: PMID 18278057]

Gene products: CPX-1157, CPX-1165, CPX-1166, CPX-1167, CPX-1188, CPX-1191, CPX-1384, CPX-1501, CPX-1616, CPX-1622, CPX-1628, CPX-1646, CPX-1647, CPX-1652, CPX-1671, CPX-1681, CPX-1693, CPX-1706, CPX-1710, CPX-1711, CPX-1715, CPX-1716, CPX-1726, CPX-1731, CPX-1786, CPX-1792, CPX-1793, CPX-1808, CPX-1830, CPX-1837, CPX-1862, CPX-1884, CPX-1885, CPX-1890, CPX-1893, CPX-1896, CPX-2225, CPX-231, CPX-2321, CPX-242, CPX-2581, CPX-2841, CPX-2948, CPX-301, CPX-307, CPX-3070, CPX-3074, CPX-3087, CPX-3158, CPX-3180, CPX-3185, CPX-3196, CPX-3242, CPX-3243, CPX-3249, CPX-3254, CPX-3297, CPX-3298, CPX-417, CPX-426, CPX-465, CPX-5341, CPX-580, CPX-581, CPX-6643, CPX-695, CPX-728, CPX-734, CPX-772, CPX-774, CPX-779, CPX-8172

Model: CC for complexes 4